Bdkrb2 (MGI:MGI:102845)
Organism: Mus musculus
Type: Gene Ontology causal activity model

Annotated activities:
- Bdkrb2 acts causally upstream of or within negative regulation of intrinsic apoptotic signaling pathway in response to osmotic stress by p53 class mediator [genetic interaction: PMID 16571598]
- Bdkrb2 acts causally upstream of or within response to salt stress (occurs in metanephros) [genetic interaction: PMID 16571598]
- Bdkrb2 acts causally upstream of or within negative regulation of peptidyl-serine phosphorylation [mutant phenotype: PMID 16571598]
- Bdkrb2 acts causally upstream of or within negative regulation of intrinsic apoptotic signaling pathway in response to osmotic stress [mutant phenotype: PMID 16571598]
- Bdkrb2 acts causally upstream of or within vasodilation [mutant phenotype: PMID 11282893]